MNXR202385: reaction in the MetaNetX namespace

Reaction: (R)-3-hydroxybutanoate (MNXM1104965) + H(+) (MNXM1) + (3R)-hydroxybutanoate trimer (MNXM746162) = (3R)-hydroxybutanoate tetramer (MNXM746161) + H2O (WATER)
Mass and charge balanced.
Compounds:
- (R)-3-hydroxybutanoate (MNXM1104965; chebi:10983), C4H7O3, charge -1, SMILES C[C@@H](O)CC(=O)[O-]
- H(+) (MNXM1; mnx:PROTON), H, charge 1, SMILES [H+]
- (3R)-hydroxybutanoate trimer (MNXM746162; chebi:140385), C12H19O7, charge -1, SMILES C[C@H](CC(=O)[O-])OC(=O)C[C@@H](C)OC(=O)C[C@@H](C)O
- (3R)-hydroxybutanoate tetramer (MNXM746161; chebi:140384), C16H25O9, charge -1, SMILES C[C@H](CC(=O)[O-])OC(=O)C[C@@H](C)OC(=O)C[C@@H](C)OC(=O)C[C@@H](C)O
- H2O (WATER; mnx:WATER), H2O, charge 0, SMILES [H]O[H]

The same reaction in each source database:
- Rhea 76011: (3R)-hydroxybutanoate tetramer + H2O = (3R)-hydroxybutanoate trimer + (R)-3-hydroxybutanoate + H(+)
